Pathway figure: Schematic representation of melanin biosynthetic pathway
Paper: Surface Structure Characterization of Aspergillus fumigatus Conidia Mutated in the Melanin Synthesis Pathway and Their Human Cellular Immune Response. Jagadeesh Bayry, et al. Infect Immun. 2014 Aug;82(8):3141-3153. PMC4136205, F1
